NEURL4 (neuralized homolog 4 (Drosophila))
Signalling relations curated in SPIKE. Organism: Homo sapiens.

Interacts with: CST7 (IP) [PMID 17353931]